conjugated bile acid:L-amino acid N-acyltransferase
EC 2.3.1.337
Also called: bsh (gene name)

Reactions in KEGG:
  Glycocholate + L-Amino acid <=> Amino acid---bile acid amidate + Glycine (R13688)
